MNXR191580: reaction in the MetaNetX namespace

Reaction: 2 Hydrogen oxide + dATP = 2-oxo-dATP + H2O
Mass and charge balanced.

The same reaction in each source database:
- ModelSEED rxn47711: dATP + 2 Hydrogen oxide = H2O + 2-hydroxy-dATP
